MNXR164014: reaction in the MetaNetX namespace

Reaction: diphosphate + a [CysO sulfur-carrier protein]-thiocarboxylate + AMP + Acceptor + an unsulfurated [sulfur carrier] = a [CysO sulfur-carrier protein]-Gly-Gly + a sulfurated [sulfur carrier] + a reduced two electron carrier + ATP
Not balanced or not checked.
Compounds:
- diphosphate (MNXM11; chebi:33019), HO7P2, charge -3, SMILES [H]OP(=O)([O-])OP(=O)([O-])[O-]
- a [CysO sulfur-carrier protein]-thiocarboxylate (MNXM148019; metacycM:Thiocarboxylated-CysO), C4H7N2O2S*, charge 0, SMILES [*]NCC(=O)NCC(=O)S
- AMP (MNXM728294; chebi:456215), C10H12N5O7P, charge -2, SMILES NC1=NC=NC2=C1N=CN2[C@@H]1O[C@H](COP(=O)([O-])[O-])[C@@H](O)[C@H]1O
- Acceptor (MNXM8975; keggC:C00028)
- an unsulfurated [sulfur carrier] (MNXM96151; metacycM:Unsulfurated-Sulfur-Acceptors), H4*, charge 0, SMILES [H][*]([H])([H])[H]
- a [CysO sulfur-carrier protein]-Gly-Gly (MNXM147972; metacycM:CysO-Sulfur-carrier-proteins), C4H6N2O3*, charge -1, SMILES [*]NCC(=O)NCC(=O)[O-]
- a sulfurated [sulfur carrier] (MNXM162398; metacycM:Sulfurated-Sulfur-Acceptors), H4S*, charge 0, SMILES [H]S[*]([H])([H])[H]
- a reduced two electron carrier (MNXM36; metacycM:Donor-H2), H4*, charge 0, SMILES [H][*]([H])([H])[H]
- ATP (MNXM3; chebi:30616), C10H12N5O13P3, charge -4, SMILES NC1=NC=NC2=C1N=CN2[C@@H]1O[C@H](COP(=O)([O-])OP(=O)([O-])OP(=O)([O-])[O-])[C@@H](O)[C@H]1O
EC numbers: 6.2.1

The same reaction in each source database:
- MetaCyc RXN-18666: a [CysO sulfur-carrier protein]-Gly-Gly + a sulfurated [sulfur carrier] + a reduced two electron carrier + ATP => a [CysO sulfur-carrier protein]-thiocarboxylate + an unsulfurated [sulfur carrier] + an oxidized electron carrier + AMP + diphosphate
